Bistability in a Metabolic Network Underpins the De Novo Evolution of Colony Switching in Pseudomonas fluorescens
Bistability in a Metabolic Network Underpins the De Novo Evolution of Colony Switching in Pseudomonas fluorescens . Jenna Gallie, et al. PLoS Biol. 2015 Mar;13(3):e1002109. PMC4357382, F2

The pyrimidine biosynthetic pathway is a molecular link between the mutant carB genotype and the CAP capsule phenotype. The switch-causing carB mutation reduces concentrations of intermediates in the pyrimidine biosynthesis pathway (shown in black), exposing a decision point at which uridine triphosphate (UTP) is used either by PyrG for nucleotide biosynthesis (leading to the Cap- phenotype, components in red), or by GalU for polymer biosynthesis (generating Cap+ phenotype, components in blue). Metabolic pathways related to UTP biosynthesis are shown in grey. High-flux reactions recycling nucleotides are shown by thick arrows, and nucleotide biosynthetic pathways are shown by thin arrows. Figure based on amino acid homology with established Escherichia coli pathways [].
